Complex: RXRalpha-PXR nuclear receptor complex
Organism: Homo sapiens
Complex Portal accession: CPX-496
Also called: apo-PXR/RXRalpha complex; PXR-PXRalpha complex; NR1I2-NR2B1 complex; NR1I2-RXRA nuclear receptor complex; RXRA-PRX retinoic acid receptor complex
Assembly: Heterotetramer

Member of the nuclear receptor (NR) family of ligand-regulated transcription factor complexes controlling the expression of numerous genes with a role in metabolism. The pregnane X receptor (NR1I2/PXR) is a central xenobiotic sensor that detects potentially toxic chemicals and regulates the expression of genes central to their breakdown and removal. NR1I2 binds as a heterodimer with the 9-cis retinoic acid receptor (RXRA) to xenobiotic response elements in cytochrome P450 3A (CYP3A) gene promoters and is activated by the spectrum of chemicals that are known to induce CYP3A gene expression. Like other NRs, RXRA and NR1I2 contain DNA-binding and ligand-binding domain (DBD, LBD). Upon ligand binding, corepressors dissociate from RXRA and transcriptional coactivators, such as NCOA1 (Q15788), are recruited leading to transcriptional activation.

Properties: All RXRA heterodimers cooperatively bind response elements composed of two hexameric half-sites arranged in a direct repeat configuration with characteristic inter-half-site spacings of 1-5 base-pairs (known as DR1-DR5, respectively), giving the complex specificity for a 12-mer motif. DR motifs are asymmetric and can be read in one direction only. RXRA and partner NR first dimerize, then bind to the DNA which involves polar functional groups in the minor grooves of DNA, as well as a well-ordered hydration spine associating with the DNA structure. A minor groove compression at the protein-protein junction is also electrostatically favorable. NR1I2-RXRA unusually forms a symmetric heterotetramer composed of two NR1I2 and two RXRA LBD monomers. The two NR1I2 monomers form a homodimer with a unique curved pocket and two RXRA monomers bind to NR1I2, one per monomer. Unusually for class II nuclear receptors, RXRA also forms transcriptionally active homodimers (CPX-664) although their physiological significance is not clear. Molecular weight = 210 kDa.

Gene Ontology: transcription regulator complex (GO:0005667); RNA polymerase II regulatory region sequence-specific DNA binding (GO:0000977); positive regulation of transcription from RNA polymerase II promoter (GO:0045944); nuclear receptor activity (GO:0004879)

Components:
1. NR1I2 (Nuclear receptor subfamily 1 group I member 2, UniProt O75469), 2 copies
2. RXRA (Retinoic acid receptor RXR-alpha, UniProt P19793), 2 copies

Evidence: physical interaction evidence used in manual assertion (ECO:0000353); wwpdb:4j5w
References: PMID 23602807